Reduced RBPMS Levels Promote Cell Proliferation and Decrease Cisplatin Sensitivity in Ovarian Cancer Cells
Reduced RBPMS Levels Promote Cell Proliferation and Decrease Cisplatin Sensitivity in Ovarian Cancer Cells. Robert J. Rabelo-Fernández, et al. Int J Mol Sci. 2022 Jan;23(1):535. PMC8745614, F4a

Ingenuity pathway analysis (IPA) of deregulated transcripts in SG2 and EV clones: (A) Interactions between the top five canonical pathways as found in the RNAseq studies. (B) A segment of the tumor microenvironment pathway. (C) A node showing seven of the identified transcripts directly interacting with RBPMS. Red color denotes upregulated RNA transcripts, and green denotes downregulated RNA transcripts following RBPMS knockdown.

Text mining of the figure suggests these Homo sapiens genes: CP, COL1A1, COL1A2, RELB, MAP3K14, AMPD1, MXD1, PTEN, ITGA1, ITGA10, ITGA11, ITGA2, ITGA2B, ITGA3, ITGA4, ITGA5, ITGA6, ITGA7, ITGA8, ITGA9, ITGAD, ITGAE, ITGAL, ITGAM, ITGAV, ITGAX, SHOC2, CASP1, CES2, EFNB2, RELA
